MNXR119874: very-long-chain 3-oxoacyl-CoA reductase

Reaction: (3R)-hydroxy-(9Z,12Z,15Z,18Z,21Z)-tetracosapentaenoyl-CoA (MNXM145829) + NADP(+) (MNXM5) = (9Z,12Z,15Z,18Z,21Z)-3-oxotetracosapentaenoyl-CoA (MNXM145832) + H(+) (MNXM1) + NADPH (MNXM738702)
Mass and charge balanced.
Compounds:
- (3R)-hydroxy-(9Z,12Z,15Z,18Z,21Z)-tetracosapentaenoyl-CoA (MNXM145829; chebi:76462), C45H68N7O18P3S, charge -4, SMILES CC/C=C\C/C=C\C/C=C\C/C=C\C/C=C\CCCCC[C@@H](O)CC(=O)SCCNC(=O)CCNC(=O)[C@H](O)C(C)(C)COP(=O)([O-])OP(=O)([O-])OC[C@H]1O[C@@H](N2C=NC3=C2N=CN=C3N)[C@H](O)[C@@H]1OP(=O)([O-])[O-]
- NADP(+) (MNXM5; chebi:58349), C21H25N7O17P3, charge -3, SMILES NC(=O)C1=CC=C[N+]([C@@H]2O[C@H](COP(=O)([O-])OP(=O)([O-])OC[C@H]3O[C@@H](N4C=NC5=C4N=CN=C5N)[C@H](OP(=O)([O-])[O-])[C@@H]3O)[C@@H](O)[C@H]2O)=C1
- (9Z,12Z,15Z,18Z,21Z)-3-oxotetracosapentaenoyl-CoA (MNXM145832; chebi:73871), C45H66N7O18P3S, charge -4, SMILES CC/C=C\C/C=C\C/C=C\C/C=C\C/C=C\CCCCCC(=O)CC(=O)SCCNC(=O)CCNC(=O)[C@H](O)C(C)(C)COP(=O)([O-])OP(=O)([O-])OC[C@H]1O[C@@H](N2C=NC3=C2N=CN=C3N)[C@H](O)[C@@H]1OP(=O)([O-])[O-]
- H(+) (MNXM1; mnx:PROTON), H, charge 1, SMILES [H+]
- NADPH (MNXM738702; chebi:57783), C21H26N7O17P3, charge -4, SMILES NC(=O)C1=CN([C@@H]2O[C@H](COP(=O)([O-])OP(=O)([O-])OC[C@H]3O[C@@H](N4C=NC5=C4N=CN=C5N)[C@H](OP(=O)([O-])[O-])[C@@H]3O)[C@@H](O)[C@H]2O)C=CC1
EC numbers: 1.1.1.330 (very-long-chain 3-oxoacyl-CoA reductase)

The same reaction in each source database:
- MetaCyc RXN-16129: (3R,9Z,12Z,15Z,18Z,21Z)-3-hydroxytetracosapentaenoyl-CoA + NADP+ <= (9Z,12Z,15Z,18Z,21Z)-3-oxotetracosapentaenoyl-CoA + NADPH + H+
- Rhea 39471: (9Z,12Z,15Z,18Z,21Z)-3-oxotetracosapentaenoyl-CoA + NADPH + H(+) = (3R)-hydroxy-(9Z,12Z,15Z,18Z,21Z)-tetracosapentaenoyl-CoA + NADP(+)
- ModelSEED rxn46523: NADP + (3R)-hydroxy-all-cis-9,12,15,18,21-tetracosapentaenoyl-CoA = NADPH + H+ + (9Z,12Z,15Z,18Z,21Z)-3-oxotetracosa-9,12,15,18,21-pentaenoyl-CoA
